# Mbtps1, membrane-bound transcription factor peptidase, site 1 (Mus musculus)

Lipid-related gene in the LIPID MAPS Proteome Database (LMP001065). Gene ID 56453. UniProt Q9WTZ2.

Synonyms: 0610038M03Rik; AV003995; S1P; SKI-1; Ski1; mKIAA0091
Map Location: 8 E1 8
EC Number: 3.4.21.112
Catalytic Activity: Processes precursors containing basic and hydrophobic/aliphatic residues at P4 and P2, respectively, with a relatively relaxed acceptance of amino acids at P1 and P3.
Cofactor: Name=Ca(2+); Xref=ChEBI:CHEBI:29108; Evidence={ECO:0000250};
Enzyme Regulation: Inhibited by divalent copper and zinc ions, but not by nickel or cobalt. Inhibited by its prosegment, but not smaller fragments thereof (By similarity). {ECO:0000250}.
Function: Serine protease that catalyzes the first step in the proteolytic activation of the sterol regulatory element-binding proteins (SREBPs). Other known substrates are BDNF, GNPTAB and ATF6. Cleaves after hydrophobic or small residues, provided that Arg or Lys is in position P4. Cleaves known substrates after Arg- Ser-Val-Leu (SERBP-2), Arg-His-Leu-Leu (ATF6), Arg-Gly-Leu-Thr (BDNF) and its own propeptide after Arg-Arg-Leu-Leu. Mediates the protein cleavage of GNPTAB into subunit alpha and beta, thereby participating in biogenesis of lysosomes (By similarity). {ECO:0000250}.
Ptm: The 148 kDa zymogen is processed progressively into two membrane-bound 120 and 106 kDa forms in the endoplasmic reticulum, and late into a secreted 98 kDa form. The propeptide is autocatalytically removed through an intramolecular cleavage after Leu-186. Further cleavage generates 14, 10, and 8 kDa intermediates (By similarity). {ECO:0000250}.
Similarity: Belongs to the peptidase S8 family. {ECO:0000305}.
Similarity: Contains 1 peptidase S8 domain. {ECO:0000305}.
Subcellular Location: Endoplasmic reticulum membrane {ECO:0000250}; Single-pass type I membrane protein {ECO:0000250}. Golgi apparatus membrane {ECO:0000250}; Single-pass type I membrane protein {ECO:0000250}. Note=May sort to other organelles, including lysosomal and/or endosomal compartments. {ECO:0000250}.
KEGG pathways: Protein processing in endoplasmic reticulum
Reactome pathways: ATF6-alpha activates chaperones; Regulation of cholesterol biosynthesis by SREBP (SREBF)
GO function: endopeptidase activity (IDA); serine-type endopeptidase activity (IDA)
GO process: cholesterol metabolic process (IEA); lipid metabolic process (IMP); lysosome organization (ISS); proteolysis (ISS); regulation of transcription factor import into nucleus (IDA)
GO component: endoplasmic reticulum lumen (TAS); Golgi stack (IDA); integral component of membrane (IEA)
Domains: Peptidase S8, subtilisin, His-active site; Peptidase S8, subtilisin, Ser-active site; Peptidase S8, subtilisin-related; Peptidase S8/S53 domain